Category: Death inducing signaling complex
Organism: Homo sapiens
Source: HGNC, mainclass

Members (6):
1. CASP10, CASP8, CFLAR, FADD, FAS, FASLG